ADB-FUBINACA suggested metabolic pathway
In Vitro Metabolite Profiling of ADB-FUBINACA, A New Synthetic Cannabinoid. Jeremy Carlier, et al. Curr Neuropharmacol. 2017 Jul;15(5):682-691. PMC5771045, F4

ADB-FUBINACA suggested metabolic pathway. M20 accurate mass and fragmentation pattern suggest the loss of four hydrogen atoms and the addition of an oxygen on ADB-FUBINACA dimethylbutanamide moiety but its structure was not fully elucidated. Bold arrow, major pathway; gluc, glucuronide.

Candidate Homo sapiens genes, from OCR of the figure and alias matching: GBA3, UQCC2, GLUD1
